Possible Homo sapiens genes, matched automatically to the figure's text: CASP12, TNFAIP3, CASP10, CASP9, MAPK11, CASP14, MAPK14, CASP3, NR2C2, CASP8, TNFRSF1A, TNF, NOS3, CASP2, MAPK12, CASP1, MAPK13, CASP7, CASP6, CASP5, CASP4

Caption: A20 functions as a molecular mediator in tumor necrosis factor receptor-1 (TNFR1)–mediated cell survival/death signaling.
Paper: A20 functions as mediator in TNFα-induced injury of human umbilical vein endothelial cells through TAK1-dependent MAPK/eNOS pathway. Lei Li, et al. Oncotarget. 2017 Sep 12;8(39):65230-65239. PMC5630326, F5
Pathway figure: A20 functions as mediator in TNFAlpha-induced injury of human umbilical vein endothelial cells through TAK1-dependent MAPK/eNOS pathway
